One subsystem of Koduru2022 - Leuconostoc mesenteroides subsp. mesenteroides ATCC 8293 (BioModels MODEL2311240001), a genome-scale metabolic model of Leuconostoc mesenteroides subsp. mesenteroides ATCC 8293: 1 reaction and 1 gene.

- Water + arabinogalactan => 14-B-D-galactotetraose in the cytoplasm. ARABENDGALASE, encoded by COBRAProtein687 [m].

Subsystem: Galactose metabolism